# DEAFNESS, AUTOSOMAL RECESSIVE 1A (disorder)
Organism: Homo sapiens
Source: DisGeNet, disease

Members (3):
1. GJB2, GJB3, GJB6